CBL (Cas-Br-M (murine) ecotropic retroviral transforming sequence)
Signalling relations curated in SPIKE. Organism: Homo sapiens.

Member of: CBLs (family)
Upstream: SYK activates (+) CBL by phosphorylation [Beitz 1999, PMID 10551821]
Upstream: ABL1 regulates (effect not stated) CBL by phosphorylation [Colicelli 2010, PMID 20841568] [Grossmann 2004, PMID 15556646]
Downstream: CBL inhibits (-) LYN by ubiquitination [Shao 2004, PMID 15304502]
Downstream: CBL regulates (effect not stated) EGFR by ubiquitination [de Melker 2004, PMID 15465819]
Interacts with: LCK [PMID 7721825, 8621719]; LCP2 [PMID 9716598]; PLCG1 (IP) [PMID 9712732, 12803489, 16467851, 16713569]; PIK3R2 [PMID 9461587]; PIK3R1 (IP) [PMID 7642581, 9461587, 16713569]; KIT [PMID 8950973]; PTPRG [PMID 19167335]; PTPRJ [PMID 19167335]; PTPRC [PMID 19167335]; PTPRB [PMID 19167335]; PTPN11 [PMID 18519587]; RET (IP) [PMID 12727845]; ABI1 [PMID 18594017]; PTPN22 [PMID 10068674]; SH2B2 [PMID 9233773, 18273061]; LAT (IP) [PMID 16713569]; CRK (IP) [PMID 8621483, 8626404, 16713569]; CRKL [PMID 8662998]; DDX5 [PMID 9045636]; LYN [PMID 8621719]; EGFR (IP) [PMID 7657591, 8662998, 16713569]; FYN (IP) [PMID 7642581, 8621719, 9535867, 16713569]; BTK [PMID 7629518]; SYK [PMID 8621719]; FLT1 [PMID 18273061]
Interacts with: F2RL1 [PMID 15708858]; PTK2B (IP) [PMID 16713569]; FCGR1A [PMID 9716598]; PTPRU [PMID 19167335]; MST1R [PMID 18273061]; SRC (IP) [PMID 16713569, 17141222]; SH3GL3 (IP) [PMID 16713569]; SH3GL2 (IP) [PMID 11894095, 16713569]; SHC1 (IP) [PMID 8621719, 8950973, 16713569]; SPRY1 (IP) [PMID 16893902]; SPRY2 [PMID 12234920, 15962011]; MET [PMID 11894096]; BLK [PMID 8621719]; NCK1 [PMID 7517397]; ASAP1 (IP) [PMID 17255943]; ZAP70 [PMID 8798643]; VAV1 (IP) [PMID 16713569]; VAV2 [PMID 15345594]; CD2AP [PMID 11067845]; LAT2 [PMID 12486104]; SPRY4 [PMID 18273061]; ITCH (IP) [PMID 12226085]; UBE2L3 [PMID 10966114]; SLA2 [PMID 11696592]; ABL1 (IP) [PMID 15556646, 16713569]
Interacts with: SH3KBP1 (IP) [PMID 10679202, 11894095, 16713569]; HCK [PMID 8995358]; KHDRBS1 (Y2H) [PMID 9045636, 17145710]; STS (IP) [PMID 15159412]; GRB2 (IP) [PMID 7642581, 8621719, 8950973, 16713569]; YWHAQ (IP) [PMID 8663231, 16713569]